NAc-FnorLRF-amide
KEGG compound C11606
Also called: N-Acetyl-phenylalanyl-norleucyl-arginyl-phenylalanyl-amide

Properties
* Formula: C32H46N8O5
* Exact mass: 622.3591
* Mol weight: 622.76

Cross-references
* PubChem: 13771
* ChEBI: 7427
* J-GLOBAL: J2.775.247K
